A compound

Properties:
* Formula: C16H25N3O5
* Exact mass: 339.1794
* Mol weight: 339.39

This compound is Xamoterol.
KEGG compound C11775

Comment:
* Same as: D06328

Cross-references:
* CAS: 81801-12-9
* PubChem: 13939
* ChEBI: 10055
* J-GLOBAL: J260.445K
